MNXR205659: reaction in the MetaNetX namespace

Reaction: sialyl-Tn antigen (MNXM1564096) [side 1] = sialyl-Tn antigen (MNXM1564096) [side 2]
Mass and charge balanced. Transport between compartments.
Compounds:
- sialyl-Tn antigen (MNXM1564096; vmhM:sTn_antigen), C25H41N2O19*, charge 0, SMILES [*]O[C@H]1O[C@H](CO)[C@H](O)[C@H](O[C@@H]2O[C@H](CO)[C@H](O)[C@H](O[C@]3(C(=O)O)C[C@H](O)[C@@H](NC(C)=O)[C@H]([C@H](O)[C@H](O)CO)O3)[C@H]2O)[C@H]1NC(C)=O

The same reaction in each source database:
- VMH HMR_7184: sialyl-Tn antigen [cytosol] => sialyl-Tn antigen [extracellular]
- VMH HMR_7437: sialyl-Tn antigen [Golgi] => sialyl-Tn antigen [cytosol]
- VMH STN_ANTIGENt: sialyl-Tn antigen [Golgi] => sialyl-Tn antigen [extracellular]
- VMH STN_ANTIGENtex: sialyl-Tn antigen [extracellular] => sialyl-Tn antigen [periplasm]
